Organism: Homo sapiens

Regulation collected from pathway and interaction resources:
1. CCNE1+CDK3 complex activates [this gene product] [SIGNOR; PMID 24475316]
2. CDK3 (Cyclin-dependent kinase 3) activates [this gene product] [PhosphoSite, REACH, RLIMS-P, SIGNOR, iPTMnet; PMID 24475316]
3. Phosphorylation at Thr96 by CDK3 [PhosphoSite, REACH, RLIMS-P, SIGNOR; PMID 24475316]; CCNE1 [SIGNOR; PMID 24475316]
4. Binding partners, no direction known: E2F4 [HINT, IntAct, SPIKE; PMID 17159899, 17531812, 33961781]; MYBL2 [HINT, HPRD, IntAct, SPIKE; PMID 17098733, 17159899, 17531812, 25917549, 30224471, 33961781]; RB1 [BioGRID, HINT, HPRD; PMID 15479636, 15538385]; RBL2 [HINT, IntAct; PMID 17531812, 33961781]

Intercellular roles and location: intracellular

Target: LIN9
Identifier: Q5TKA1
Protein name: Protein lin-9 homolog